Pathway figure: Computed catalytic pathway for Cp*ZrH2+/AlS-mediated benzene hydrogenation
Paper: Surface structural-chemical characterization of a single-site d0 heterogeneous arene hydrogenation catalyst having 100% active sites. Linda A. Williams, et al. Proc Natl Acad Sci U S A. 2013 Jan 8;110(2):413-418. PMC3545812, F6

Caption: Computed catalytic pathway for Cp*ZrH2+/AlS-mediated benzene hydrogenation. (A) Catalytic cycle. (B) Corresponding energetic profile. Sequences of three steps are operative following Cp*ZrH2+/AlS + benzene capture: I, hydride addition; II, H2 activation; and III, Zr–C hydrogenolysis.
